2-(alpha-D-Galactosyl)-sn-glycerol 3-phosphate (cpd02827) in ModelSEED biochemistry

formula C9H17O11P, charge -2, mass 333.0; SMILES O=P([O-])([O-])OC[C@@H](CO)O[C@H]1O[C@H](CO)[C@H](O)[C@H](O)[C@H]1O; InChIKey PLJAVYDLNJODGD-XIBIAKPJSA-L

Synonyms: (2R)-2-(alpha-D-galactopyranosyloxy)-3-hydroxypropyl phosphate; 2-(alpha-D-galactopyranosyl)-sn-glycerol 3-phosphate; 2-(alpha-D-galactosyl)-sn-glycerol 3-phosphate dianion

KEGG C04641; MetaCyc CPD-456; ChEBI 58169

Formed in:
- UDP-galactose + Glycerol-3-phosphate <=> UDP + H+ + 2-(alpha-D-Galactosyl)-sn-glycerol 3-phosphate (rxn00618, EC 2.4.1.137)
- Glycerol-3-phosphate + UDP-D-galactopyranose <=> UDP + H+ + 2-(alpha-D-Galactosyl)-sn-glycerol 3-phosphate (rxn42369, EC 2.4.1.137)